Organism: Bifidobacterium animalis subsp. lactis (strain AD011)

Sub-pathway: (S)-lactate from pyruvate
Step 1 of 1: L-lactate dehydrogenase, gene ldh (BLA_0792), UniProt B8DSV5, EC 1.1.1.27
  (S)-lactate + NAD(+) = pyruvate + NADH + H(+) [RHEA:23444]
  Regulation: Allosterically activated by fructose 1,6-bisphosphate (FBP).
  Location: Cytoplasm
  Evidence for the pathway: by sequence model

Pathway: pyruvate fermentation to lactate (fermentation) in Bifidobacterium animalis subsp. lactis (strain AD011).
